Paxilline, 21,22-diprenylated paxilline biosynthetic gene cluster from Penicillium paxilli (MIBiG BGC0001082)

Organism: Penicillium paxilli (NCBI taxon 70109)
Biosynthetic class: terpene, Hemiterpene
Locus: HM171111.1, positions 28174-46982. Evidence linking the locus to the compound: Knock-out studies
Annotation: completeness complete, quality questionable.

Compounds
- Paxilline: C27H33NO4, 435.2410 Da; class Terpenoid-alkaloid, Diterpenoid; SMILES CC(C)(O)[C@H]1O[C@H]2CC[C@@]3(C)[C@@](O)(CC[C@H]4CC5=C([NH]C6=CC=CC=C56)[C@@]43C)C2=CC1=O; structure evidence: NMR [doi:10.1021/ja3116636]; Experimental values match with authentic standard [doi:10.1021/ja3116636]; database ids npatlas:NPA028977
- 21,22-diprenylated paxilline: class Terpenoid-alkaloid, Diterpenoid; SMILES CC(O)([C@H]1O[C@H]2CC[C@]3([C@@](CC[C@H]4CC5=C([C@@]43C)NC6=CC(C/C=C(C)/C)=C(C/C=C(C)/C)C=C56)(C2=CC1=O)O)C)C; structure evidence: NMR [doi:10.1007/s00253-013-4834-9]; Mass spectrometry [doi:10.1007/s00253-013-4834-9]

Genes, in cluster order
- paxG (AAK11531.1; 371 aa, - strand): Geranylgeranyl diphosphate synthase. predicted role: biosynthetic; domains fung_ggpps, fung_ggpps2
- paxA (ADO29933.1; 356 aa, - strand): Integral membrane protein
- paxM (AAK11530.1; 477 aa, - strand): FAD-dependent monooxygenase. predicted role: other
- paxB (ADO29934.1; 243 aa, - strand): Indole-diterpene cyclase
- paxC (AAK11529.1; 317 aa, + strand): Prenyltransferase (attaches GGPP to indole). predicted role: biosynthetic; domains fung_ggpps2
- paxP (AAK11528.1; 515 aa, - strand): Cytochrome P450 monooxygenase. predicted role: biosynthetic, additional; domains p450
- paxQ (AAK11527.1; 512 aa, - strand): Cytochrome P450 monooxygenase. predicted role: biosynthetic, additional; domains p450
- paxD (AAK11526.2; 438 aa, - strand): Prenyltransferase (prenylates paxilline at position 21 and 22). predicted role: biosynthetic; domains dmat

References: PMID 11169115, PMID 16494875, PMID 17428785, PMID 19529962, PMID 23949005, PMID 23311903, PMID 23525886, PMID 23886345, doi:10.1021/ja3116636, doi:10.1007/s00253-013-4834-9